MNXR144360: glucose-1,6-bisphosphate synthase

Reaction: D-glucose 6-phosphate (MNXM1364111) + Glyceric acid 1,3-biphosphate (MNXM1364465) = 5 H(+) (MNXM1) + D-glucose 1,6-bisphosphate (MNXM7242) + (2R)-3-phosphoglycerate (MNXM727604)
Mass and charge balanced.
Compounds:
- D-glucose 6-phosphate (MNXM1364111; chebi:61548), C6H11O9P, charge -2, SMILES O=P([O-])([O-])OC[C@H]1OC(O)[C@H](O)[C@@H](O)[C@@H]1O
- Glyceric acid 1,3-biphosphate (MNXM1364465; chebi:89363), C3H8O10P2, charge 0, SMILES O=C(OP(=O)(O)O)C(O)COP(=O)(O)O
- H(+) (MNXM1; mnx:PROTON), H, charge 1, SMILES [H+]
- D-glucose 1,6-bisphosphate (MNXM7242; chebi:58232), C6H10O12P2, charge -4, SMILES O=C[C@H](OP(=O)([O-])[O-])[C@@H](O)[C@H](O)[C@H](O)COP(=O)([O-])[O-]
- (2R)-3-phosphoglycerate (MNXM727604; chebi:58272), C3H4O7P, charge -3, SMILES O=C([O-])[C@H](O)COP(=O)([O-])[O-]
EC numbers: 2.7.1.106 (glucose-1,6-bisphosphate synthase)

The same reaction in each source database:
- SABIO-RK 12067: Glycerate 1,3-bisphosphate + D-Glucose 6-phosphate = Glycerate 3-phosphate + D-Glucose 1,6-bisphosphate
